C8x-C8y:*-C8y:C8y+C8y-C8y+C8y; C8x-C8y:*-C8y:C8y+C8y-C8y+C8y
KEGG reaction class RC02286 (atom-type changes at the reaction centre, the different atoms and the matched atoms)

[Substrate-product pairs]
* (S)-Autumnaline / Floramultine
* (S)-Reticuline / (S)-Corytuberine

[Reactions]
* (S)-Autumnaline <=> Floramultine (R08454)
* (S)-Reticuline + [Reduced NADPH---hemoprotein reductase] + Oxygen <=> (S)-Corytuberine + [Oxidized NADPH---hemoprotein reductase] + 2 H2O (R08790)

[Pathways]
* Isoquinoline alkaloid biosynthesis (rn00950)
* Biosynthesis of secondary metabolites (rn01110)

[Orthologs]
* (S)-corytuberine synthase [EC:1.14.19.51] (K13389)
